A glycan

## Properties
* Mass: 365.3 (Ser/Thr)
* Composition: (Gal)1 (GalNAc)1 (Ser/Thr)1

## Pathways
* Mucin type O-glycan biosynthesis (map00512)
* Metabolic pathways (map01100)

## Modules
* O-glycan biosynthesis, mucin type core (M00056)

## Classification
* CD molecules > Carbohydrates
* Cancer-associated carbohydrates [br08441.html] > Truncated Mucin-type O-glycan

Name of this glycan: Thomsen-Friedenreich antigen
KEGG glycan G00024
Also called: T antigen; (Gal)1 (GalNAc)1 (Ser/Thr)1

## Comment
* Same as: C04750 C04776

## References
* Backstrom M et al. Recombinant MUC1 mucin with a breast cancer-like O-glycosylation produced in large amounts in Chinese-hamster ovary cells. Biochem J 376:677-86 (2003) PMID:12950230
* Wu AM. Carbohydrate structural units in glycoproteins and polysaccharides as important ligands for Gal and GalNAc reactive lectins. J Biomed Sci 10:676-88 (2003) PMID:14631106
